Fructose and Mannose metabolism ( Fructose and Mannose metabolism )

Organism: Homo sapiens
Source: INOH (Pathway Commons 12) MI0035706; GO: mannose metabolic process (GO:0006013), fructose metabolic process (GO:0006000)

Child pathways:
- NAD+ + D-Sorbitol = NADH + D-Fructose ( Fructose and Mannose metabolism ) (followed by: ; )
- D-Mannose 1-phosphate = D-Mannose 6-phosphate ( Fructose and Mannose metabolism ) (followed by: )
- NADP+ + D-Sorbitol = NADPH + D-Glucose ( Fructose and Mannose metabolism )
- NADP+ + GDP-L-fucose = NADPH + GDP-4-dehydro-6-deoxy-D-mannose ( Fructose and Mannose metabolism )
- D-Mannose 6-phosphate = D-Fructose 6-phosphate ( Fructose and Mannose metabolism )
- GTP + L-Fucose 1-phosphate = GDP-L-fucose + Pyrophosphate ( Fructose and Mannose metabolism )
- D-Fructose 1-phosphate = Dihydroxy-acetone phosphate + D-Glyceraldehyde ( Fructose and Mannose metabolism )
- D-Glyceraldehyde 3-phosphate = Dihydroxy-acetone phosphate ( Fructose and Mannose metabolism )

Steps, following the curated links (steps without a link are placed after those that make their inputs):

(1) Phosphorylation
ATP + D-Fructose => D-Fructose 6-phosphate + ADP
Compartment: cell
Catalysed by: HK2 | HK1 | GCK | HK3
Next: step 6

(2) Phosphorylation
D-Fructose + ATP => D-Fructose 1-phosphate + ADP
Compartment: cell
Catalysed by: KHK

(3) Phosphorylation
GDP + D-Mannose 1-phosphate => GDP-D-mannose + Orthophosphate
Compartment: cell
Catalysed by: GMPPA | GMPPB
Where:
  GDP-D-mannose = GDP-alpha-D-mannose
Next: step 4

(4) Lyase process
GDP-D-mannose => GDP-4-dehydro-6-deoxy-D-mannose + H2O
Compartment: cell
Catalysed by: GMDS
Where:
  GDP-4-dehydro-6-deoxy-D-mannose = GDP-4-dehydro-6-deoxy-alpha-D-mannose

(5) Dephosphorylation reaction
D-Fructose 2,6-bisphosphate + H2O => D-Fructose 6-phosphate + Orthophosphate
Compartment: cell
Catalysed by: PFKFB2 | PFKFB4 | PFKFB3 | PFKFB1
Where:
  D-Fructose 2,6-bisphosphate = beta-D-fructofuranose 2,6-bisphosphate
Next: step 6

(6) Phosphorylation
ATP + D-Fructose 6-phosphate => ADP + D-Fructose 2,6-bisphosphate
Compartment: cell
Catalysed by: PFKFB3 | PFKFB2 | PFKFB1

(7) Phosphorylation
ATP + L-Fucose => ADP + L-Fucose 1-phosphate
Compartment: cell
Catalysed by: FUK (FCSK)
Where:
  L-Fucose = L-fucopyranose

(8) Phosphorylation
D-Mannose + ATP => D-Mannose 6-phosphate + ADP
Compartment: cell
Catalysed by: GCK | HK3 | HK1 | HK2
Where:
  D-Mannose = D-mannopyranose

Members (sub-pathways included) (24): AKR1B1, ALDOA, ALDOB, ALDOC, FCSK, FPGT, GCK, GFUS, GMDS, GMPPA, GMPPB, HK1, HK2, HK3, KHK, MPI, PFKFB1, PFKFB2, PFKFB3, PFKFB4, PGM2, PMM1, PMM2, SORD
Pan troglodytes genes: TPI1